RNF8 (Homo sapiens): relations recorded in PhosphoSitePlus

RNF8 has its phosphorylation controlled by CAMK2D [PMID 18669648, 19276368, 19690332, 20393185, 20815410, 21857030 and 12 more].